Autophagy pathway
Autophagy regulation by acetylation—implications for neurodegenerative diseases. Sung Min Son, et al. Exp Mol Med. 2021 Jan;53(1):30-41. PMC8080689, F1

mTORC1 inhibition and AMPK activation positively regulate the ULK1 complex through a series of phosphorylation events. The ULK1 complex subsequently activates VPS34/PI3K complexes, which leads to PI3P synthesis and the nucleation of preautophagosomal structures. PI3P then recruits PI3P effector proteins, namely, WIPIs and the ATG12-ATG5-ATG16L1 complex, which is essential for autophagosome membrane elongation. Subsequent fusion to lysosomes results in the degradation of a variety of substrates, such as protein aggregates, infectious agents, and damaged mitochondria.

Possible Homo sapiens genes, matched automatically to the figure's text: ATG13, ATG14, MTOR, ATG12, ATG5, ATG3, ATG7, ATG10
Possible Mus musculus genes, matched automatically to the figure's text: Atg13, Atg14, Mtor, Atg12, Atg5, Atg3, Atg7, Atg10
